Automatic matches of the figure's words to Homo sapiens gene names (unchecked): PLXNA3

Caption: Expression profiles of the RNAs encoding enzymes in glycolysis/gluconeogenesis pathway. The blue arrows point to glucose-6-phosphate isomerase [EC: 5.3.19]. Boxes colored in red represent down-regulated genes encoding that enzyme. Boxes colored in green represent up-regulated genes. Boxes colored in yellow represent multiple genes encode the enzyme and some of those different gene copies are up-regulated, while others are down-regulated.
Paper: Analysis of Gene expression in soybean (Glycine max) roots in response to the root knot nematode Meloidogyne incognita using microarrays and KEGG pathways. Heba MM Ibrahim, et al. BMC Genomics. 2011;12:220-220. PMC3225080, F5
Pathway figure: Expression profiles of the RNAs encoding enzymes in glycolysis/gluconeogenesis pathway
